Organism: Frankia casuarinae (strain DSM 45818 / CECT 9043 / HFP020203 / CcI3)

Member: Pyridoxal 5'-phosphate synthase subunit PdxT, gene pdxT (Francci3_1367), UniProt Q2JD98, EC 4.3.3.6, 3.5.1.2
  aldehydo-D-ribose 5-phosphate + D-glyceraldehyde 3-phosphate + L-glutamine = pyridoxal 5'-phosphate + L-glutamate + phosphate + 3 H2O + H(+) [RHEA:31507]
  L-glutamine + H2O = L-glutamate + NH4(+) [RHEA:15889]
  Evidence for the pathway: by sequence model

Pathway: pyridoxal 5'-phosphate biosynthesis (cofactor biosynthesis) in Frankia casuarinae (strain DSM 45818 / CECT 9043 / HFP020203 / CcI3).
